Triacylglycerol Synthesis in Pseudomonas putida KT2440
Subsystem of OptFlux repository model PpuMBEL1071, a genome-scale metabolic model of Pseudomonas putida KT2440. It holds 1 reaction.
The model file names no subsystems; reactions are grouped by the subsystem or pathway that their identifiers have in BiGG, VMH, KEGG or MetaCyc, so a group may be only a fragment of its pathway.

1. Lipase
   5.64 NAGA1P + 29.03 UDPNAG + 1.908 LIPA + 16.96 UDPG + 3.229 ADPHEP -> 46 UDP + 3.229 ADP + LPS  (cell)